Pathway figure: DNA sensing mechanisms through the cGAS/STING/TBK1 signaling pathway
Paper: Subversion of Host Innate Immunity by Human Papillomavirus Oncoproteins. Irene Lo Cigno, et al. Pathogens. 2020 Apr;9(4):292. PMC7238203, F1
Possible Homo sapiens genes, matched automatically to the figure's text: CGAS, NLRX1, IRF3, TBK1

Caption: DNA sensing mechanisms through the cGAS/STING/TBK1 signaling pathway. Upon DNA binding, cGAS undergoes a conformational change that leads to its activation. Activated cGAS catalyzes the synthesis of the second messenger cyclic GMP–AMP (2′3′-cGAMP) from ATP and GTP, which is a STING ligand. 2′3′-cGAMP binding to STING results in the translocation of STING from the ER compartment to the ER–Golgi intermediate compartment (ERGIC) and the Golgi apparatus, triggering the activation of the following downstream signaling pathways: STING recruits autophosphorylated TBK1, which then phosphorylates STING, thereby promoting the docking of the transcription factor IRF3 to the phosphorylated STING residue, resulting in the TBK1-dependent phosphorylation of IRF3. Phosphorylated IRF3 dimerizes and translocates to the nucleus, where it transcriptionally activates IFNs genes. The binding between E7 and the mitochondrial NLRX1, which in turns contributes to enhance STING turnover, is also indicated. The symbol ┫ indicates the specific target of the inhibitory action of E6 or E7 oncoprotein. When a direct binding of the oncoprotein to a specific target has been demonstrated, this is indicated by the symbol ●. Abbreviations: cGAS, cyclic GMP–AMP synthase; dsDNA, double-stranded DNA; ATP, adenosine triphosphate; GTP, guanosine triphosphate; 2′3′-cGAMP, cyclic GMP–AMP; ER, endoplasmic reticulum; STING, stimulator of interferon genes; NLRX1 Nucleotide-Binding Oligomerization Domain, Leucine Rich Repeat Containing X1; ERGIC, endoplasmic reticulum-Golgi intermediate compartment; TBK1, TANK-binding kinase 1; IRF3, interferon regulatory factor 3; P, phosphorylation; IFN, interferon; HPV, human papillomavirus.
